Organism: Homo sapiens

Steps (the source gives no order):

(1) SENP1,2,5 proteolytically process SUMO3
Equation: SUMO3(1-103) -> SUMO3
Compartment: nucleoplasm
Enzyme or catalyst: SENP1,2,5, SUMO-specific endopeptidase activity
The SUMO3 precursor has 11 extra residues at the C-terminus which can be removed endoproteolytically by SENP1, SENP2, or SENP5 (Zheng and Au, 2005, Gong and Yeh 2006, Mikolajczyk et al. 2007). The order of processing activity is: SENP1 greater than SENP2 greater than SENP5 (Mikolajczyk et al. 2007). Overall, processing of SUMO3 is the lowest of any SUMO (Mikolajczyk et al. 2007). SENP1 and SENP2 shuttle between the nucleus and cytosol and are predominantly nuclear (Bailey and O'Hare 2004, Kim et al. 2005, Zhang et al. 2002, Hang and Dasso 2002, Itahana et al. 2006). SENP5 is located in the nucleolus (Di Bacco et al. 2006, Gong and Yeh 2006).
Where:
  SENP1,2,5 = any of SENP1, SENP2, SENP5
References, PMID: 12192048, 16608850, 14563852, 16253240, 16738315, 16738331, 11896061, 15487983, 17591783
Leads on, in another pathway, to: Conjugation of SUMO3 to UBA2:SAE1

(2) SENP1,2,5 proteolytically process SUMO2
Equation: SUMO2(1-95) -> SUMO2
Compartment: nucleoplasm
Enzyme or catalyst: SENP1,2,5, SUMO-specific endopeptidase activity
The SUMO2 precursor has 2 extra residues at the C-terminus which can be removed endoproteolytically by SENP1, SENP2, or SENP5 (Zheng and Au, 2005, Gong and Yeh 2006, Mikolajczyk et al. 2007). The order of processing activity is: SENP1 greater than SENP2 greater than SENP5 (Mikolajczyk et al. 2007). SENP2 and SENP5 have highest activity on SUMO2, however the processing activity of SENP1 is higher overall (Mikolajczyk et al. 2007). SENP1 and SENP2 shuttle between the nucleus and cytosol and are predominantly nuclear (Bailey and O'Hare 2004, Kim et al. 2005, Zhang et al. 2002, Hang and Dasso 2002, Itahana et al. 2006). SENP5 is located in the nucleolus (Di Bacco et al. 2006, Gong and Yeh 2006).
References, PMID: 12192048, 16608850, 14563852, 16253240, 16738315, 16738331, 11896061, 15487983, 17591783
Leads on, in another pathway, to: Conjugation of SUMO2 to UBA2:SAE1

(3) SENP1,2,5 proteolytically process SUMO1
Equation: SUMO1(2-101) -> SUMO1
Compartment: nucleoplasm
Enzyme or catalyst: SENP1,2,5, SUMO-specific endopeptidase activity
The SUMO1 precursor has 4 extra residues at the C-terminus which can be removed endoproteolytically by either SENP1, SENP2, or SENP5 (Zheng and Au, 2005, Mikolajczyk et al. 2007). The order of processing activity is: SENP1 greater than SENP2 greater than SENP5 (Mikolajczyk et al. 2007). Both SENP1 and SENP2 shuttle between the nucleus and cytoplasmic and both are predominantly nucleoplasmic (Bailey and O'Hare 2004, Kim et al. 2005, Zhang et al. 2002, Hang and Dasso 2002, Itahana et al. 2006).
References, PMID: 12192048, 14563852, 16253240, 16738331, 11896061, 15487983, 17591783
Leads on, in another pathway, to: Conjugation of SUMO1 to UBA2:SAE1

Members (6): SENP1, SENP2, SENP5, SUMO1, SUMO2, SUMO3

Name of the pathway: SUMO is proteolytically processed
Reactome R-HSA-3065679

Part of: Processing and activation of SUMO

SUMO1, 2, and 3 are initially expressed as propeptides containing extra residues at the C-terminus. (SUMO1 has 4 residues, SUMO2 has 2 residues, and SUMO3 has 11 residues,) SENP1, 2, and 5 are endoproteases that process the precursors to produce the mature peptides (reviewed in Wang and Dasso 2009, Wilkinson and Henley 2010, Hannoun et al. 2010, Gareau and Lima 2010). SENP1 processes SUMO1 with greater efficiency than SUMO2 or SUMO3. SENP2 and SENP5 process SUMO2 with greater efficiency than SUMO1 or SUMO3 (Gong and Yeh 2006, Mikolajczyk et al. 2007). SENP1 shuttles between the cytosol and nuceoplasm and is predominantly nuclear (Bailey and O'hare 2004, Kim et al. 2005). SENP2 also shuttles (Itahana et al. 2006) and is mainly located on nucleoplasmic filaments of the nuclear pore complex (Hang and Dasso 2002, Zhang et al. 2002). SENP5 is located mostly in the nucleolus (Di Bacco et al. 2006, Gong and Yeh 2006).
References, PMID: 12192048, 20674646, 21102611, 14563852, 16253240, 16608850, 16738315, 16738331, 11896061, 20462400, 19923268, 17591783